MNXR153563: Ferrichrome reductase

Reaction: 2 deferrichrome (MNXM1107427) + FMN (MNXM1364147) + 2 Fe(2+) (MNXM1370983) = FMNH2 (MNXM1107623) + 6 H(+) (MNXM1) + 2 ferrichrome (MNXM733435)
Mass and charge balanced.
Compounds:
- deferrichrome (MNXM1107427; chebi:90132), C27H45N9O12, charge 0, SMILES CC(=O)N(O)CCC[C@@H]1NC(=O)CNC(=O)CNC(=O)CNC(=O)[C@H](CCCN(O)C(C)=O)NC(=O)[C@H](CCCN(O)C(C)=O)NC1=O
- FMN (MNXM1364147; chebi:17621), C17H21N4O9P, charge 0, SMILES CC1=C(C)C=C2C(=C1)N=C1C(=O)NC(=O)N=C1N2C[C@H](O)[C@H](O)[C@H](O)COP(=O)(O)O
- Fe(2+) (MNXM1370983; chebi:29033), Fe, charge 2, SMILES [Fe+2]
- FMNH2 (MNXM1107623; chebi:57618), C17H21N4O9P, charge -2, SMILES CC1=C(C)C=C2C(=C1)NC1=C(NC(=O)NC1=O)N2C[C@H](O)[C@H](O)[C@H](O)COP(=O)([O-])[O-]
- H(+) (MNXM1; mnx:PROTON), H, charge 1, SMILES [H+]
- ferrichrome (MNXM733435; chebi:5019), C27H42FeN9O12, charge 0, SMILES CC1=[O+][Fe-3]2345ON1CCC[C@@H]1NC(=O)CNC(=O)CNC(=O)CNC(=O)[C@H](CCCN(O2)C(C)=[O+]3)NC(=O)[C@H](CCCN(O4)C(C)=[O+]5)NC1=O

The same reaction in each source database:
- ModelSEED rxn08496 (Ferrichrome reductase; FECRMR2): 7 H+ + FMNH2 + 2 Ferrichrome = FMN + 2 Fe+2 + 2 Ferrichrome minus Fe(III)
